VEXAS syndrome
KEGG disease H02971
Category: Immune system disease

VEXAS (vacuoles, E1 enzyme, X-linked, autoinflammatory, somatic) syndrome is a severe adult-onset autoinflammatory disease with rheumatologic and hematologic features. It has been reported that somatic mutations in UBA1 cause this syndrome. UBA1 encodes the major E1-activating enzyme required for initiation of all cellular ubiquitin signaling.

## Genes
UBA1 (ubiquitin like modifier activating enzyme 1)

## Classification
Human diseases in ICD-11 classification > 04 Diseases of the immune system > Autoinflammatory disorders > 4A60  Monogenic autoinflammatory syndromes

## Cross-references
ICD-11: 4A60.Y
MeSH: C000721467
OMIM: 301054

## References
Arlet JB et al. Mutant UBA1 and Severe Adult-Onset Autoinflammatory Disease. N Engl J Med 384:2163 (2021) doi:10.1056/NEJMc2102124
Beck DB et al. Estimated Prevalence and Clinical Manifestations of UBA1 Variants Associated With VEXAS Syndrome in a Clinical Population. JAMA 329:318-324 (2023) doi:10.1001/jama.2022.24836
